G alpha i GDP-GTP exchange signaling ( GPCR signaling (G alpha i) )
Source: INOH, through Pathway Commons. Organism: Homo sapiens.
These relations were computed from reaction records, so a cited paper may support only one of the underlying steps. Where INOH names a whole class, such as kinases, every member is listed, tested or not.

Relations between its molecules:
- Found in complexes with one another: ADORA1, GNAI1, GNB3, GNGT2 [PMID 14734786, 25733868].
- Found in complexes with one another: ADORA2A, GNAI2, GNB5, GNGT2 [PMID 14734786].
- Found in complexes with one another: ADORA2B, GNAI1, GNB3, GNGT2 [PMID 14734786].
- Found in complexes with one another: AGTR1, GNAI1, GNB3, GNGT2 [PMID 14734786].
- Found in complexes with one another: AGTR2, GNAI1, GNB3, GNGT2 [PMID 14734786].
- Found in complexes with one another: CXCR1, GNAI1, GNB3, GNGT2 [PMID 14734786].
- Found in complexes with one another: CXCR2, GNAI1, GNB3, GNGT2 [PMID 14734786].
- Found in complexes with one another: DRD1, GNAI1, GNB3, GNGT2 [PMID 14734786].
- Found in complexes with one another: DRD2, GNAI1, GNB3, GNGT2 [PMID 14734786].
- Found in complexes with one another: DRD3, GNAI1, GNB3, GNGT2 [PMID 14734786].
- Found in complexes with one another: DRD4, GNAI1, GNB3, GNGT2 [PMID 14734786].
- Found in complexes with one another: DRD5, GNAI1, GNB3, GNGT2 [PMID 14734786].
- Found in complexes with one another: FZD1, GNAI1, GNB3, GNGT2 [PMID 14734786].
- Found in complexes with one another: FZD10, GNAI1, GNB3, GNGT2 [PMID 14734786].
- Found in complexes with one another: FZD2, GNAI1, GNB3, GNGT2 [PMID 14734786].
- Found in complexes with one another: FZD3, GNAI1, GNB3, GNGT2 [PMID 14734786].
- Found in complexes with one another: FZD4, GNAI1, GNB3, GNGT2 [PMID 14734786].
- Found in complexes with one another: FZD5, GNAI1, GNB3, GNGT2 [PMID 14734786].
- Found in complexes with one another: FZD6, GNAI1, GNB3, GNGT2 [PMID 14734786].
- Found in complexes with one another: FZD7, GNAI1, GNB3, GNGT2 [PMID 14734786].
- Found in complexes with one another: FZD8, GNAI1, GNB3, GNGT2 [PMID 14734786].
- Found in complexes with one another: FZD9, GNAI1, GNB3, GNGT2 [PMID 14734786].
- Found in complexes with one another: GNAI1, GNB3, GNGT2, GRM1 [PMID 11672421, 14734786].
- Found in complexes with one another: GNAI1, GNB3, GNGT2, GRM2 [PMID 14734786].
- Found in complexes with one another: GNAI1, GNB3, GNGT2, GRM3 [PMID 14734786].
- Found in complexes with one another: GNAI1, GNB3, GNGT2, GRM4 [PMID 14734786].
- Found in complexes with one another: GNAI1, GNB3, GNGT2, GRM5 [PMID 11672421, 14734786].
- Found in complexes with one another: GNAI1, GNB3, GNGT2, GRM6 [PMID 14734786].
- Found in complexes with one another: GNAI1, GNB3, GNGT2, GRM7 [PMID 14734786].
- Found in complexes with one another: GNAI1, GNB3, GNGT2, GRM8 [PMID 14734786].
- Found in complexes with one another: GNAI1, GNB3, GNGT2, SMO [PMID 14734786].
- Found in complexes with one another: ADORA2A, GNAI1, GNB5 [PMID 14734786, 25733868].
- Found in complexes with one another: ADORA1, GNAI2, GNB3 [PMID 14734786].
- Found in complexes with one another: ADORA2B, GNAI2, GNB5 [PMID 14734786].
- Found in complexes with one another: AGTR1, GNAI2, GNB5 [PMID 14734786].
- Found in complexes with one another: AGTR2, GNAI2, GNB5 [PMID 14734786].
- Found in complexes with one another: CXCR1, GNAI2, GNB5 [PMID 14734786].
- Found in complexes with one another: CXCR2, GNAI2, GNB5 [PMID 14734786].
- Found in complexes with one another: DRD1, GNAI2, GNB5 [PMID 14734786].
- Found in complexes with one another: DRD2, GNAI2, GNB5 [PMID 14734786].
- Found in complexes with one another: DRD3, GNAI2, GNB5 [PMID 14734786].
- Found in complexes with one another: DRD4, GNAI2, GNB5 [PMID 14734786].
- Found in complexes with one another: DRD5, GNAI2, GNB5 [PMID 14734786].
- Found in complexes with one another: FZD1, GNAI2, GNB5 [PMID 14734786].
- Found in complexes with one another: FZD10, GNAI2, GNB5 [PMID 14734786].
- Found in complexes with one another: FZD2, GNAI2, GNB5 [PMID 14734786].
- Found in complexes with one another: FZD3, GNAI2, GNB5 [PMID 14734786].
- Found in complexes with one another: FZD4, GNAI2, GNB5 [PMID 14734786].
- Found in complexes with one another: FZD5, GNAI2, GNB5 [PMID 14734786].
- Found in complexes with one another: FZD6, GNAI2, GNB5 [PMID 14734786].
- Found in complexes with one another: FZD7, GNAI2, GNB5 [PMID 14734786].
- Found in complexes with one another: FZD8, GNAI2, GNB5 [PMID 14734786].
- Found in complexes with one another: FZD9, GNAI2, GNB5 [PMID 14734786].
- Found in complexes with one another: GNAI2, GNB5, GRM1 [PMID 11672421, 14734786].
- Found in complexes with one another: GNAI2, GNB5, GRM2 [PMID 14734786].
- Found in complexes with one another: GNAI2, GNB5, GRM3 [PMID 14734786].
- Found in complexes with one another: GNAI2, GNB5, GRM4 [PMID 14734786].
- Found in complexes with one another: GNAI2, GNB5, GRM5 [PMID 11672421, 14734786].
- Found in complexes with one another: GNAI2, GNB5, GRM6 [PMID 14734786].
- Found in complexes with one another: GNAI2, GNB5, GRM7 [PMID 14734786].
- Found in complexes with one another: GNAI2, GNB5, GRM8 [PMID 14734786].
- Found in complexes with one another: GNAI2, GNB5, SMO [PMID 14734786].
- Found in complexes with one another: ADORA2A, GNB3 [PMID 14734786].
- Found in complexes with one another: ADORA1, GNB5 [PMID 14734786].

Genes (36): ADORA1, ADORA2A, ADORA2B, AGTR1, AGTR2, CXCR1, CXCR2, DRD1, DRD2, DRD3, DRD4, DRD5, FZD1, FZD10, FZD2, FZD3, FZD4, FZD5, FZD6, FZD7, FZD8, FZD9, GNAI1, GNAI2, GNB3, GNB5, GNGT2, GRM1, GRM2, GRM3, GRM4, GRM5, GRM6, GRM7, GRM8, SMO